A biochemical reaction

Equation
Etiocholanolone + UDP-glucuronate <=> Etiocholan-3alpha-ol-17-one 3-glucuronide + UDP

Compounds
UDP (C00015, C9H14N2O12P2)
UDP-glucuronate (C00167, C15H22N2O18P2)
Etiocholanolone (C04373, C19H30O2)
Etiocholan-3alpha-ol-17-one 3-glucuronide (C11136, C25H38O8)

Substrate-product pairs
UDP / UDP-glucuronate (RC00005)
Etiocholanolone / Etiocholan-3alpha-ol-17-one 3-glucuronide (RC00049)

Pathways
Steroid hormone biosynthesis (map00140)

This reaction is UDPglucuronate beta-D-glucuronosyltransferase(acceptor-unspecific).
KEGG reaction R04352

Enzymes
glucuronosyltransferase (EC 2.4.1.17)

Orthologs
glucuronosyltransferase (UGT, K00699): human UGT2B11, UGT2A1, UGT2B28, UGT1A10, UGT1A8, UGT1A7, UGT1A6, UGT1A5, UGT1A9, UGT1A4, UGT1A1, UGT1A3, UGT2A2, UGT2B4, UGT2B7, UGT2B10, UGT2B15, UGT2B17, UGT2A3
